Functional roles, each with the reactions it catalyses.

4-hydroxy-2-oxovalerate aldolase (EC 4.1.3.-)
  rxn00540: Pyruvate + Acetaldehyde <=> 4-Hydroxy-2-oxovalerate
Acetoacetyl-CoA reductase (EC 1.1.1.36)
  rxn01453: NADP + (R)-3-Hydroxybutanoyl-CoA <=> NADPH + H+ + Acetoacetyl-CoA
5-carboxymethyl-2-hydroxymuconate semialdehyde dehydrogenase (EC 1.2.1.60)
  rxn03055: H2O + NAD + 5-Carboxymethyl-2-hydroxymuconic semialdehyde => NADH + 2 H+ + 5-Carboxymethyl-2-hydroxymuconate

The SEED subsystem above is CBSS-232721.5.peg.360.
Class: Clustering-based subsystems > Degradation of Polyphenols (?)